A compound

Properties:
* Formula: C19H32O2
* Exact mass: 292.2402
* Mol weight: 292.4562

Name of this compound: D-Homo-17a-oxa-5alpha-androstan-3beta-ol
KEGG compound C14975

Cross-references:
* PubChem: 17395973
* ChEBI: 79499
* NIKKAJI: J2.791.425J
